MNXR191308: R07897

Reaction: 3-Hydroxy-OPC4-CoA (MNXM1106936) = trans-2-Enoyl-OPC4-CoA (MNXM1363918) + H2O (WATER)
Mass and charge balanced.
Compounds:
- 3-Hydroxy-OPC4-CoA (MNXM1106936; keggC:C16337), C35H56N7O19P3S, charge 0, SMILES CC/C=C\C[C@@H]1C(=O)CC[C@@H]1CC(O)CC(=O)SCCNC(=O)CCNC(=O)[C@H](O)C(C)(C)COP(=O)(O)OP(=O)(O)OC[C@H]1O[C@@H](N2C=NC3=C2N=CN=C3N)[C@H](O)[C@@H]1OP(=O)(O)O
- trans-2-Enoyl-OPC4-CoA (MNXM1363918; keggC:C16336), C35H54N7O18P3S, charge 0, SMILES CC/C=C\C[C@@H]1C(=O)CC[C@@H]1C/C=C/C(=O)SCCNC(=O)CCNC(=O)[C@H](O)C(C)(C)COP(=O)(O)OP(=O)(O)OC[C@H]1O[C@@H](N2C=NC3=C2N=CN=C3N)[C@H](O)[C@@H]1OP(=O)(O)O
- H2O (WATER; mnx:WATER), H2O, charge 0, SMILES [H]O[H]
EC numbers: 4.2.1.17 (enoyl-CoA hydratase); 4.2.1.74 (medium-chain-enoyl-CoA hydratase)

The same reaction in each source database:
- KEGG R07897: 3-Hydroxy-OPC4-CoA <=> trans-2-Enoyl-OPC4-CoA + H2O
- ModelSEED rxn07687 (R07897): 3-Hydroxy-OPC4-CoA = H2O + trans-2-Enoyl-OPC4-CoA
